Antigens, Plant
Mus musculus, Comparative Toxicogenomics Database, MeSH D052179

Antigens, Plant results in increased expression of mRNA:
- Ccl4, Ccl5, Il10, Il13, Il18, Il4, Il5, Il6, Tnf (PMID 21334316)

Interactions in context:
- zopolrestat inhibits the reaction [Antigens, Plant results in increased expression of CCL4 mRNA] (PMID 21334316)
- zopolrestat inhibits the reaction [Antigens, Plant results in increased expression of CCL5 mRNA] (PMID 21334316)
- zopolrestat inhibits the reaction [Antigens, Plant results in increased expression of IL10 mRNA] (PMID 21334316)
- zopolrestat inhibits the reaction [Antigens, Plant results in increased expression of IL13 mRNA] (PMID 21334316)
- zopolrestat inhibits the reaction [Antigens, Plant results in increased expression of IL18 mRNA] (PMID 21334316)
- zopolrestat inhibits the reaction [Antigens, Plant results in increased expression of IL4 mRNA] (PMID 21334316)
- zopolrestat inhibits the reaction [Antigens, Plant results in increased expression of IL5 mRNA] (PMID 21334316)
- zopolrestat inhibits the reaction [Antigens, Plant results in increased expression of IL6 mRNA] (PMID 21334316)
- zopolrestat inhibits the reaction [Antigens, Plant results in increased expression of TNF mRNA] (PMID 21334316)
